slc12a3 (ZFIN:ZDB-GENE-030131-9505)
GO-CAM causal activity model. Organism: Danio rerio.

Annotated activities:
- slc12a3 acts causally upstream of or within pronephric duct morphogenesis [PMID 25401745]
- slc12a3 acts causally upstream of or within cloaca development [PMID 25401745]